A compound

[Properties]
- Formula: C12H20N5O9P
- Exact mass: 409.0999
- Mol weight: 409.2891

Name of this compound: 1-(5-Phosphoribosyl)-4-(N-succinocarboxamide)-5-aminoimidazole
KEGG compound C04811

[Cross-references]
- PubChem: 7373
- NIKKAJI: J2.754.642K
